Pathway figure: Polar Oxy-metabolome Reveals the 4-Hydroxymandelate CoQ10 Synthesis Pathway
Paper: The Polar Oxy-metabolome Reveals the 4-Hydroxymandelate CoQ10 Synthesis Pathway. Robert S. Banh, et al. Nature. ;597(7876):420-425. PMC8538427, F11
Possible Homo sapiens genes, matched automatically to the figure's text: COQ3, HPDL, HPD, COQ7, D2HGDH, LDHD, COQ5, FAH, COQ6, COQ2

Caption: HPDL-dependent CoQ10 biosynthesis pathway. The canonical tyrosine catabolism, HPDL-dependent (red), and HPDL-independent (purple) CoQ10 biosynthetic pathways are shown as indicated. The HPDL-independent pathway was proposed from earlier studies in rats. Dotted lines represent unknown pathway or transport steps. Potential intermediates and enzymes are proposed within the 4-HMA, HPDL-dependent and-independent pathways.
